Curated chemical-gene interactions, Comparative Toxicogenomics Database
Organism: Drosophila melanogaster

The compound results in decreased phosphorylation of protein:
- sqh (PMID 17509155)

Compound: edelfosine (MeSH C026659)
